Galactose metabolism in Cricetulus griseus
Subsystem of iCHOv1_DG44, a genome-scale metabolic model of Cricetulus griseus. It holds 3 reactions and 2 genes.
The model file names no subsystems; reactions are grouped by the subsystem or pathway that their identifiers have in BiGG, VMH, KEGG or MetaCyc, so a group may be only a fragment of its pathway.

- H2O + Lactose → D-Galactose + D-Glucose in the extracellular space. B-galactosidase, extracellular (EC 3.2.1.23, 3.2.1.108), encoded by Lct.
- Galactosylglycerol + H2O ⇌ D-Galactose + Glycerol in the extracellular space. Galactosylglycerol galactohydrolase Galactose metabolism EC:3.2.1.22 EC:3.2.1.23, no gene assigned.
- H2O + Sucrose → D-Fructose + D-Glucose in the extracellular space. Sucrose hydrolyzing enxyme  extracellular (EC 3.2.1.26, 3.2.1.10, 2.4.1.9, 2.4.1.10, 3.2.1.48, 3.2.1.20, 2.4.1.4), encoded by Si.

Genes: Lct, Si